Organism: Homo sapiens
Source: Almen2009, functional category of intercellular communication
Parent category: receptor

Members (3):
- FCMR, TREM1, TREML1

Category: triggering